A KEGG ortholog group

Reactions catalysed
  D-Ribose 5-phosphate <=> D-Ribulose 5-phosphate (R01056)

Pathways
  Pentose phosphate pathway (map00030)
  Carbon fixation in photosynthetic organisms (map00710)
  Metabolic pathways (map01100)
  Biosynthesis of secondary metabolites (map01110)
  Microbial metabolism in diverse environments (map01120)
  Carbon metabolism (map01200)
  Biosynthesis of amino acids (map01230)

Modules
  Pentose phosphate pathway (Pentose phosphate cycle) (M00004)
  Pentose phosphate pathway, non-oxidative phase, fructose-6P => ribose-5P (M00007)
  Reductive pentose phosphate cycle (Calvin cycle) (M00165)
  Pentose phosphate pathway, archaea, fructose-6P => ribose-5P (M00580)

Diseases
  Ribose 5-phosphate isomerase deficiency (H01135)

Functional classification
  Enzymes > 5. Isomerases > 5.3  Intramolecular oxidoreductases > 5.3.1  Interconverting aldoses and ketoses, and related compounds > 5.3.1.6  ribose-5-phosphate isomerase

The ortholog described above: ribose 5-phosphate isomerase A
KEGG ortholog K01807
Symbol: rpiA
EC: 5.3.1.6

Genes in model organisms
  Homo sapiens (human): 101060545, RPIA
  Mus musculus (house mouse): Rpia
  Drosophila melanogaster (fruit fly): Rpi
  Caenorhabditis elegans (nematode): rpia-1
  Saccharomyces cerevisiae (budding yeast): RKI1
  Arabidopsis thaliana (thale cress): RSW10, RPI2, EMB3119, AT5G44520
  Escherichia coli K-12 MG1655: rpiA
  Rattus norvegicus (rat): Rpia
  Danio rerio (zebrafish): rpia
  Schizosaccharomyces pombe (fission yeast): rki1
  Oryza sativa japonica (Japanese rice): 4334316, 4335430, 4342543
  Pseudomonas aeruginosa PAO1: rpiA
  Synechocystis sp. PCC 6803: rpiA

Cross-references
  COG: COG0120
  GO: 0004751

References
  Hove-Jensen B and Maigaard M. Escherichia coli rpiA gene encoding ribose phosphate isomerase A. J Bacteriol 175:5628-35 (1993) PMID:8366047
